Candidate Homo sapiens genes, from OCR of the figure and alias matching: TNF, APC, PTEN, PDK1, GSK3B, ATG7, ULK1, TSC2, TSC1, RHEB, DEPTOR, BNIP3
Candidate Mus musculus genes, from OCR of the figure and alias matching: Wnt3, Egf, Tnf, Apc, ras, Pten, Pdk1, Atg7, Ulk1, Tsc2, Tsc1, Rheb, Mtor, Deptor, Bnip3

Caption: The crosstalk between the major signaling pathway regulating autophagy and liver tumorigenesis. (1) PI3K-AKT-mTOR and AMPK-mTOR pathway receptor tyrosine kinases promote the conversion of PIP2 to PIP3 and the activation of PI3K. Activation of AKT by dephosphorylation of PIP3 caused by PTEN could negatively regulate PI3K signaling. Amino acids and nutrient-rich conditions initiate mTORC1 activation. In comparison, starvation and oxidative stress inhibit mTORC1 activation and induce autophagy. AMPK regulates autophagy either by phosphorylating TSC via the mTOR pathway or by directly phosphorylating ULK1. (2) EGFR, IGF, and MAPK pathway EGFR family members contribute to autophagy by activating three of the major signaling pathways for cell survival via the regulation of the autophagy process JNK/c-Jun, Ras/Raf, and the PI3K/AKT pathway. (3) Wnt-β-catenin pathway: This pathway results in the activation and nuclear recruitment of β-catenin protein, leading to directly regulating autophagy. In the canonical Wnt pathway, without Wnt β-catenin is degraded by a destruction complex and would not accumulate in the cytoplasm. This destruction complex consists of the following proteins: Axin, adenomatosis polyposis coli (APC), protein phosphatase 2A (PP2A), glycogen synthase kinase 3 (GSK3), and casein kinase 1α (CK1α). (4) p53 pathway: Autophagy is also mediated by nuclear p53 activity, a transcription factor in stress conditions, such as UV, etc. p53 primarily induces the canonical pathway of autophagy by PI3K-AKT-mTOR, AMPK-mTOR, and ULK1 complex. Alternatively, damage-regulated autophagy modulator (DRAM), death-associated protein kinase (DAPK), or ATG7 upregulation by the p53 can also initiate autophagy. (5) NFκ-B pathway IKKα/β and NF-κB induce autophagy by increasing the Beclin 1 and other autophagy-related proteins’ expression levels. Moreover, increased autophagy can degrade IKK components and repress autophagy. Besides this, NF-κB signaling could inhibit autophagy by the over-expression of autophagy repressors, such as Bcl-2/Xl and BNIP3.
Paper: The Role of Autophagy in Liver Cancer: Crosstalk in Signaling Pathways and Potential Therapeutic Targets. Jianzhou Cui, et al. Pharmaceuticals (Basel). 2020 Dec;13(12):432. PMC7760785, F2
Pathway figure: Crosstalk between the major signaling pathway regulating autophagy and liver tumorigenesis
